A KEGG ortholog group

Pathways:
Systemic lupus erythematosus (map05322)

Name of this ortholog: lupus La protein
KEGG ortholog K11090
Symbol: LA, SSB

Genes in model organisms:
Homo sapiens (human): SSB
Mus musculus (house mouse): Ssb
Drosophila melanogaster (fruit fly): La
Caenorhabditis elegans (nematode): ssb-1
Saccharomyces cerevisiae (budding yeast): LHP1
Arabidopsis thaliana (thale cress): La2, La1
Rattus norvegicus (rat): Ssbl1, Ssb
Danio rerio (zebrafish): ssb
Schizosaccharomyces pombe (fission yeast): sla1

References:
Chan EK et al. Ribonucleoprotein SS-B/La belongs to a protein family with consensus sequences for RNA-binding. Nucleic Acids Res 17:2233-44 (1989) PMID:2468131
